Possible Homo sapiens genes, matched automatically to the figure's text: LIPB, LIPA, CS, FH, SDHA, C2

Caption: Synthetic model of Plasmodium quiescence metabolism. Quiescent P. falciparum parasites demonstrated an arrested glycolysis pathway leading to suspended production of ATP and phosphoenolpyruvate. Basal metabolism is maintained in quiescent parasites due to FASII metabolism in the apicoplast coupled with ATP production in the mitochondrion. Haloxifob, triclosan and atovaquone can disrupt these biochemical pathways [, ]. Green protein/enzyme with maintained expression in quiescent rings []. ACC acetyl-CoA carboxylase, ACO aconitase, BCKDH branched-chain keto acid dehydratase, coxii cytochrome c sub-unit II, CS citrate synthase, FabI enoyl-ACP reductase, FabZ β-hydroxyacyl-ACP dehydratase, FabG β-ketoacyl-ACP reductase, FabB/F β-ketoacyl-ACP synthase I/II, FabH β-ketoacyl-ACP synthase III, FabD malonyl-CoA:ACP transacylase, FASII fatty acid synthesis type II, FH fumarate hydratase, IDH isocitrate dehydrogenase, KDH α-ketoglutarate dehydrogenase, LDH lactate dehydrogenase, LipA lipoic acid synthase, LipB octanoyl-ACP protein transferase, MQO malate quinone oxidoreductase, ndh2 NADH-ubiquinone oxidoreductase II, PEP phosphoenolpyruvate, PEPCase PEP carboxylase, PEPCK PEP carboxykinase, PDH pyruvate dehydrogenase, PYK pyruvate kinase, SCS succinyl-CoA synthase, SDH succinate dehydrogenase, sdha flavoprotein subunit of succinate dehydrogenase, TCA Tri carboxylic acid, uqcr iron sulfur sub-unit of ubiquinol Cytochrome c reductase [, , ]
Paper: Plasmodium falciparum: multifaceted resistance to artemisinins. Lucie Paloque, et al. Malar J. 2016;15:149. PMC4784301, F4
Pathway figure: Synthetic model of Plasmodium quiescence metabolism
